Network: HCMV US27 to CXCR4-GNB/G-PLCB-PKC signaling pathway
KEGG network element N00414, Homo sapiens
Type: Pathogen

## Definition
US27 -> Ca2+ -> PKC

## Steps
1) US27 leads to Ca2+ (Calcium cation).
2) Ca2+ activates PKC (PRKCA, PRKCB, PRKCG).

## Perturbants
K22783 (US27)  US27; HCMV envelope glycoprotein US27

## Metabolites
Calcium cation (C00076)

## Genes
PRKCA; protein kinase C alpha (GeneID 5578)
PRKCB; protein kinase C beta (GeneID 5579)
PRKCG; protein kinase C gamma (GeneID 5582)

## Network maps
Human cytomegalovirus (HCMV) (nt06167)

## Pathways
Human cytomegalovirus infection (hsa05163)

## Diseases
Cytomegalovirus infection (H00368)

## References
Tu CC et al. Human Cytomegalovirus UL111A and US27 Gene Products Enhance the CXCL12/CXCR4 Signaling Axis via Distinct Mechanisms. J Virol 92:e01981-17 (2018) doi:10.1128/JVI.01981-17
Arnolds KL et al. The US27 gene product of human cytomegalovirus enhances signaling of host chemokine receptor CXCR4. Virology 439:122-31 (2013) doi:10.1016/j.virol.2013.02.006
